The Bacterial Murein Precursor Exporter (MPE) Family (TC 2.A.103)
============================================================

Transporter Classification Database family. Class 2: Electrochemical Potential-driven Transporters; subclass 2.A: Porters (uniporters, symporters, antiporters). Superfamily: Cation Diffusion Facilitator (CDF) Superfamily.

Members of the MPE family are found in a large variety of Gram-negative and Gram-positive bacteria . They consist of 370-420 amino acyl residues with 9 (RodA) or 10 (FtsW) putative transmembrane α-helical spanners. Experimental evidence for a 10 TMS model has been reported for FtsW of Streptococcus pneumoniae (Gérard et al., 2002). The S. pneumoniae protein has both its N- and C-termini in the cytoplasm, a large (~60 residue) cytoplasmic domain between TMSs 4 and 5, and a large (~80 residue) extracytoplasmic loop between TMSs 7 and 8.

The best characterized members of the family are the FtsW cell division protein, the RodA rod shape determining protein (both of E. coli) and the SpoVE protein of B. subtilis (Boyle et al. 1997; Errington, 2003; Matsuzawa et al., 1989; Sato et al., 1990). They have been shown to function in the translocation (export) of lipid-linked murein precursors such as NAG-NAM-pentapeptide pyrophosphoryl undecaprenol (lipid II) (Mohammadi et al. 2014). They interact with murein synthases as well as two transpeptidases (PBP2 and PBP3). In Gram-negative bacteria the ftsW gene is physically linked to murG (TC# 9.B.146) which is responsible for the final cytoplasmic step in the synthesis of lipid II before it is flipped to the periplasmic side of the membrane. They may therefore be part of a tunneling device directing the flow of murein precursors to the membrane enzymes that insert the precursors into the preexisting murein sacculus.

Bacterial cell growth necessitates synthesis of peptidoglycan. Assembly of peptidoglycan is a multistep process starting in the cytoplasm and ending in the exterior cell surface. The intracellular part of the pathway results in the production of the membrane-anchored cell wall precursor, Lipid II. After synthesis, this lipid intermediate is translocated across the cell membrane. The translocation (flipping) step of Lipid II requires a specific protein (flippase). Mohammadi et al. (2011) showed that the integral membrane protein FtsW, an essential protein for cell division, is a transporter of the lipid-linked peptidoglycan precursors across the cytoplasmic membrane. Using E. coli membrane vesicles, they found that transport of Lipid II requires the presence of FtsW, and purified FtsW induced the transbilayer movement of Lipid II in model membranes.

The E. coli FtsW and peptidoglycan synthase, PBP3, form a subcomplex (Derouaux et al., 2008; Fraipont et al., 2011; Maggi et al., 2008). The same is observed for SpoVE and SpoVD sporulation proteins in B. subtilis (Fay et al., 2010). Interaction networks (interactomes) have also been identified in Synechocystis strain PCC6803 (Marbouty et al., 2009) and Streptococcus pneumoniae (Maggi et al., 2008). A large complex involving RodA and the cytoskeletal ring in E. coli has been identified (Uehara and Park, 2008; Vats et al., 2009).

The reaction catalyzed by the proteins of the MPE family is:

Lipid-linked murein precursor (in) → Lipid-linked murein precursor (out)